MNXR102953: Phospholipid: diacylglycerol acyltransferase (18:1(9Z))

Reaction: 1,2-Diacyl-sn-glycerol (1-(9Z)-octadecenoyl,2-(11Z)-octadecenoyl, 18:1(9Z)/18:1(11Z)) + 1-(11Z)-octadecenoyl,2-(9Z)-octadecenoyl-sn-glycerol 3-phosphate = 1-(11E-octadecenoyl)-sn-glycero-3-phosphate + TG(18:1(9Z)/18:1(11Z)/18:1(9Z))[iso3]
Not balanced or not checked.
Compounds:
- 1,2-Diacyl-sn-glycerol (1-(9Z)-octadecenoyl,2-(11Z)-octadecenoyl, 18:1(9Z)/18:1(11Z)) (MNXM145573; biggM:12dgr1819Z18111Z)
- 1-(11Z)-octadecenoyl,2-(9Z)-octadecenoyl-sn-glycerol 3-phosphate (MNXM145677; biggM:pa18111Z1819Z)
- 1-(11E-octadecenoyl)-sn-glycero-3-phosphate (MNXM732145; slm:000020617), C21H39O7P, charge -2, SMILES CCCCCC/C=C/CCCCCCCCCC(=O)OC[C@@H](O)COP(=O)([O-])[O-]
- TG(18:1(9Z)/18:1(11Z)/18:1(9Z))[iso3] (MNXM85618; chebi:88970), C57H104O6, charge 0, SMILES CCCCCC/C=C\CCCCCCCCCC(=O)OC(COC(=O)CCCCCCC/C=C\CCCCCCCC)COC(=O)CCCCCCC/C=C\CCCCCCCC

The same reaction in each source database:
- BiGG PLDAGAT1819Z18111Z1819Z3 (Phospholipid: diacylglycerol acyltransferase (18:1(9Z))): 1-octadec-11-enoyl-sn-glycerol 3-phosphate + Triacylglycerol (18:1(9Z)/18:1(11Z)/18:1(9Z)) = 1,2-Diacyl-sn-glycerol (1-(9Z)-octadecenoyl,2-(11Z)-octadecenoyl, 18:1(9Z)/18:1(11Z)) + 1-(11Z)-octadecenoyl,2-(9Z)-octadecenoyl-sn-glycerol 3-phosphate
